Pathway figure: Common types of regulated cell deaths (RCDs)
Paper: Targeting non-apoptotic regulated cell death (RCD) to treat neurodegenerative diseases. Wenzhe Zhao, et al. Acta Pharm Sin B. 2026 May;16(5). PMC13198259, F1
Text mining of the figure suggests these Homo sapiens genes: STEAP3, NCOA4, MIF, GPX4, PARP1, MLKL, MTOR, ULK1, GSDMD, RIPK1, RIPK3, DLAT, FDX1, TLR4

Caption: Common types of regulated cell deaths (RCDs). (A) Iron overload increases reactive oxygen species, and the inactivation of the GSH–GPX4 axis both lead to an increase in lipid peroxides, resulting in ferroptosis. Generation of RSL3 and CoQ10H2 reduces ROS levels and inhibits ferroptosis. (B) DNA damage events activate DNA damage checkpoints, pause the cell cycle, and initiate PARP1 repair, which mediates translocation to the nucleus in conjunction with MIF, thereby inducing DNA damage. (C) A form of cell death triggered by TNFα and mediated by RIPK3 and MLKL. (D) A form of regulated cell death triggered by the inflammasome and mediated by GSDMD. (E) The activation of AMPK and the inhibition of mTOR will promote the formation of autophagosomes, thereby inducing autophagic cell death. (F) Paraptosis is typically induced by the activation of the MAPK pathway and is accompanied by ER swelling. (G) Cu2+ binds to lipoylated proteins in the TCA, causing these proteins to aggregate abnormally. They also interfere with the iron-sulfur cluster proteins in the respiratory chain complexes. Ultimately, this triggers a proteotoxic stress response, leading to cuproptosis
